albiflorin
Homo sapiens, Comparative Toxicogenomics Database, MeSH C014959

Interactions in context:
- albiflorin inhibits the reaction [[Palmitic Acid co-treated with Glucose] results in increased phosphorylation of AKT1 protein] (PMID 37523837)
- albiflorin inhibits the reaction [[Palmitic Acid co-treated with Glucose] results in increased phosphorylation of EGFR protein] (PMID 37523837)

Effects on cell and tissue processes:
- albiflorin inhibits the reaction [[Palmitic Acid co-treated with Glucose] results in increased negative regulation of cell population proliferation], in Kidney (PMID 37523837)
- albiflorin inhibits the reaction [[Palmitic Acid co-treated with Glucose] results in increased positive regulation of apoptotic process], in Kidney (PMID 37523837)
- albiflorin inhibits the reaction [[Palmitic Acid co-treated with Glucose] results in increased positive regulation of mitochondrial depolarization], in Kidney (PMID 37523837)
- albiflorin inhibits the reaction [[Palmitic Acid co-treated with Glucose] results in increased positive regulation of reactive oxygen species biosynthetic process], in Kidney (PMID 37523837)
